Relations of Homo sapiens BNIP2 in Comparative Toxicogenomics Database, through Pathway Commons

BNIP2 is affected by 17beta-estradiol [PMID 9169520, 10715586, 11424952]; 4,4'-sulfonyldiphenol [PMID 31601247]; FR900359 [PMID 37730182]; Resveratrol [PMID 12569576, 23557933]; Zinc deficiency [PMID 18593933]; aristolochic acid A [PMID 33212167]; atrazine [PMID 22378314]; benzo[a]pyrene [PMID 27901495]; bexarotene [PMID 17178900]; bisphenol A [PMID 25047013, 30816183, 34947998]; caffeine [PMID 35688186]; capsaicin [PMID 19502594]; casticin [PMID 27862857]; cobalt dichloride [PMID 19376846]; copper(II) sulfate [PMID 19549813]; cyclosporin A [PMID 20106945]; dicrotophos [PMID 28302478]; fulvestrant [PMID 31601247]; hydroquinone O-beta-D-glucopyranoside [PMID 17103032]; leflunomide [PMID 28988120]; methylmercury chloride [PMID 28001369]; mifepristone [PMID 17584828]; sunitinib [PMID 31533062]; valproic acid [PMID 23179753, 25979313].